Organism: Homo sapiens
Source: DisGeNet, disease

Members (10):
- BAP1, BARD1, CDKN1B, CSF3, HMGA1, HOXB9, INHBA, KRAS, PROM1, SMAD3

Category: Uterine Cancer